Reaction: Docosatetraenoic acid + Reduced acceptor + 2 O2 = Unknown + Acceptor + H2O
Not balanced or not checked.

The same reaction in each source database:
- SABIO-RK: 2 O2 + Reduced acceptor + Docosatetraenoic acid = Unknown + H2O + Acceptor

Names: prostaglandin-endoperoxide synthase
EC numbers: 1.14.99.1 (prostaglandin-endoperoxide synthase)
Source identifiers: SABIO-RK 14968
MetaNetX MNXR172770
